# CSG2, mannosylinositol phosphorylceramide synthase regulatory subunit (Saccharomyces cerevisiae S288c)

Lipid-related gene in the LIPID MAPS Proteome Database (LMP006984). Gene ID 852324. UniProt P35206.

Synonyms: CLS2
Alternate names: mannosylinositol phosphorylceramide synthase regulatory subunit
Function: Required for calcium regulation. May regulate calcium accumulation by a non-vacuole organelle. Also regulates the activity of CSH1 and SUR1 during mannosyl phosphorylinositol ceramide synthesis. {ECO:0000269 PubMed:12954640}.
Subcellular Location: Endoplasmic reticulum membrane {ECO:0000269 PubMed:7854312}; Multi-pass membrane protein {ECO:0000269 PubMed:7854312}.
Subunit: Heterodimer of CSH1 and CSG2, and SUR1 and CSG2. {ECO:0000269 PubMed:12954640}.
BioCyc pathways: sphingolipid biosynthesis; sphingolipid biosynthesis (yeast)
GO function: enzyme regulator activity (IMP)
GO process: cellular calcium ion homeostasis (IMP); glycosphingolipid biosynthetic process (ISS); regulation of catalytic activity (IMP)
GO component: integral component of endoplasmic reticulum membrane (IDA)
Domains: EF-Hand 1, calcium-binding site